4-nonylphenol
Drosophila melanogaster, Comparative Toxicogenomics Database, MeSH C041594

4-nonylphenol results in decreased expression of mRNA:
- dib, Met, MtnA (PMID 36603486)

4-nonylphenol results in increased expression of mRNA:
- Hr3, Hsc70-1 (PMID 36603486)

Interactions in context:
- [Cadmium Chloride co-treated with methylmercuric chloride co-treated with Diethylhexyl Phthalate co-treated with bisphenol A co-treated with 4-nonylphenol co-treated with Benzo(a)pyrene co-treated with Glyphosate] results in decreased expression of ACT5C mRNA (PMID 36603486)
- [Cadmium Chloride co-treated with methylmercuric chloride co-treated with Diethylhexyl Phthalate co-treated with bisphenol A co-treated with 4-nonylphenol co-treated with Benzo(a)pyrene co-treated with Glyphosate] results in decreased expression of ALPHATUB84B mRNA (PMID 36603486)
- [Cadmium Chloride co-treated with methylmercuric chloride co-treated with Diethylhexyl Phthalate co-treated with bisphenol A co-treated with 4-nonylphenol co-treated with Benzo(a)pyrene co-treated with Glyphosate] results in decreased expression of CAT mRNA (PMID 36603486)
- [Cadmium Chloride co-treated with methylmercuric chloride co-treated with Diethylhexyl Phthalate co-treated with bisphenol A co-treated with 4-nonylphenol co-treated with Benzo(a)pyrene co-treated with Glyphosate] results in decreased expression of CNC mRNA (PMID 36603486)
- [Cadmium Chloride co-treated with methylmercuric chloride co-treated with Diethylhexyl Phthalate co-treated with bisphenol A co-treated with 4-nonylphenol co-treated with Benzo(a)pyrene co-treated with Glyphosate] results in decreased expression of CYP18A1 mRNA (PMID 36603486)
- [Cadmium Chloride co-treated with methylmercuric chloride co-treated with Diethylhexyl Phthalate co-treated with bisphenol A co-treated with 4-nonylphenol co-treated with Benzo(a)pyrene co-treated with Glyphosate] results in decreased expression of DNAJ-1 mRNA (PMID 36603486)
- [Cadmium Chloride co-treated with methylmercuric chloride co-treated with Diethylhexyl Phthalate co-treated with bisphenol A co-treated with 4-nonylphenol co-treated with Benzo(a)pyrene co-treated with Glyphosate] results in decreased expression of ECR mRNA (PMID 36603486)
- [Cadmium Chloride co-treated with methylmercuric chloride co-treated with Diethylhexyl Phthalate co-treated with bisphenol A co-treated with 4-nonylphenol co-treated with Benzo(a)pyrene co-treated with Glyphosate] results in decreased expression of HSP23 mRNA (PMID 36603486)
- [Cadmium Chloride co-treated with methylmercuric chloride co-treated with Diethylhexyl Phthalate co-treated with bisphenol A co-treated with 4-nonylphenol co-treated with Benzo(a)pyrene co-treated with Glyphosate] results in decreased expression of HSP68 mRNA (PMID 36603486)
- [Cadmium Chloride co-treated with methylmercuric chloride co-treated with Diethylhexyl Phthalate co-treated with bisphenol A co-treated with 4-nonylphenol co-treated with Benzo(a)pyrene co-treated with Glyphosate] results in decreased expression of HSP83 mRNA (PMID 36603486)
- [Cadmium Chloride co-treated with methylmercuric chloride co-treated with Diethylhexyl Phthalate co-treated with bisphenol A co-treated with 4-nonylphenol co-treated with Benzo(a)pyrene co-treated with Glyphosate] results in decreased expression of IMD mRNA (PMID 36603486)
- [Cadmium Chloride co-treated with methylmercuric chloride co-treated with Diethylhexyl Phthalate co-treated with bisphenol A co-treated with 4-nonylphenol co-treated with Benzo(a)pyrene co-treated with Glyphosate] results in decreased expression of MEF2 mRNA (PMID 36603486)
- [Cadmium Chloride co-treated with methylmercuric chloride co-treated with Diethylhexyl Phthalate co-treated with bisphenol A co-treated with 4-nonylphenol co-treated with Benzo(a)pyrene co-treated with Glyphosate] results in decreased expression of MET mRNA (PMID 36603486)
- [Cadmium Chloride co-treated with methylmercuric chloride co-treated with Diethylhexyl Phthalate co-treated with bisphenol A co-treated with 4-nonylphenol co-treated with Benzo(a)pyrene co-treated with Glyphosate] results in increased expression of MTNA mRNA (PMID 36603486)
- [Cadmium Chloride co-treated with methylmercuric chloride co-treated with Diethylhexyl Phthalate co-treated with bisphenol A co-treated with 4-nonylphenol co-treated with Benzo(a)pyrene co-treated with Glyphosate] results in increased expression of MTNB mRNA (PMID 36603486)
- [Cadmium Chloride co-treated with methylmercuric chloride co-treated with Diethylhexyl Phthalate co-treated with bisphenol A co-treated with 4-nonylphenol co-treated with Benzo(a)pyrene co-treated with Glyphosate] results in decreased expression of P38A mRNA (PMID 36603486)
- [Cadmium Chloride co-treated with methylmercuric chloride co-treated with Diethylhexyl Phthalate co-treated with bisphenol A co-treated with 4-nonylphenol co-treated with Benzo(a)pyrene co-treated with Glyphosate] results in decreased expression of SIRT1 mRNA (PMID 36603486)
- [Cadmium Chloride co-treated with methylmercuric chloride co-treated with Diethylhexyl Phthalate co-treated with bisphenol A co-treated with 4-nonylphenol co-treated with Benzo(a)pyrene co-treated with Glyphosate] results in decreased expression of SOD1 mRNA (PMID 36603486)
- [Cadmium Chloride co-treated with methylmercuric chloride co-treated with Diethylhexyl Phthalate co-treated with bisphenol A co-treated with 4-nonylphenol co-treated with Benzo(a)pyrene co-treated with Glyphosate] results in decreased expression of TL mRNA (PMID 36603486)

Effects on cell and tissue processes:
- 4-nonylphenol affects larval development (PMID 36603486)
- [4-nonylphenol affects larval development] which affects pupation (PMID 36603486)
- [Cadmium Chloride co-treated with methylmercuric chloride co-treated with Diethylhexyl Phthalate co-treated with bisphenol A co-treated with 4-nonylphenol co-treated with Benzo(a)pyrene co-treated with Glyphosate] affects larval development (PMID 36603486)
- [[Cadmium Chloride co-treated with methylmercuric chloride co-treated with Diethylhexyl Phthalate co-treated with bisphenol A co-treated with 4-nonylphenol co-treated with Benzo(a)pyrene co-treated with Glyphosate] affects larval development] which affects pupation (PMID 36603486)
